MNXR115171: N-acetyllactosaminide alpha-2,3-sialyltransferase

Reaction: CMP (MNXM1103302) + an N-acetyl-alpha-neuraminyl-(2->3)-beta-D-galactosyl-(1->4)-N-acetyl-beta-D-glucosaminyl derivative (MNXM737204) = CMP-N-acetyl-beta-neuraminate (MNXM1103953) + a beta-D-galactosyl-(1->4)-N-acetyl-beta-D-glucosaminyl derivative (MNXM730686)
Not balanced or not checked.
Compounds:
- CMP (MNXM1103302; chebi:60377), C9H12N3O8P, charge -2, SMILES NC1=NC(=O)N([C@@H]2O[C@H](COP(=O)([O-])[O-])[C@@H](O)[C@H]2O)C=C1
- an N-acetyl-alpha-neuraminyl-(2->3)-beta-D-galactosyl-(1->4)-N-acetyl-beta-D-glucosaminyl derivative (MNXM737204; chebi:136545), C25H40N2O19*, charge -1, SMILES [*]O[C@@H]1O[C@H](CO)[C@@H](O[C@@H]2O[C@H](CO)[C@H](O)[C@H](O[C@]3(C(=O)[O-])C[C@H](O)[C@@H](NC(C)=O)[C@H]([C@H](O)[C@H](O)CO)O3)[C@H]2O)[C@H](O)[C@H]1NC(C)=O
- CMP-N-acetyl-beta-neuraminate (MNXM1103953; chebi:57812), C20H29N4O16P, charge -2, SMILES CC(=O)N[C@H]1[C@H]([C@H](O)[C@H](O)CO)O[C@](OP(=O)([O-])OC[C@H]2O[C@@H](N3C=CC(N)=NC3=O)[C@H](O)[C@@H]2O)(C(=O)[O-])C[C@@H]1O
- a beta-D-galactosyl-(1->4)-N-acetyl-beta-D-glucosaminyl derivative (MNXM730686; chebi:133507), C14H24NO11*, charge 0, SMILES [*]O[C@@H]1O[C@H](CO)[C@@H](O[C@@H]2O[C@H](CO)[C@H](O)[C@H](O)[C@H]2O)[C@H](O)[C@H]1NC(C)=O
EC numbers: 2.4.3.6 (N-acetyllactosaminide alpha-2,3-sialyltransferase)

The same reaction in each source database:
- MetaCyc 2.4.99.6-RXN: CMP-N-acetyl-beta-neuraminate + a type 2 histo-blood group antigen precursor disaccharide => an N-acetyl-alpha-neuraminyl-(2->3)-beta-D-galactosyl-(1->4)-N-acetyl-beta-D-glucosaminyl-R + CMP + H+
- Rhea 52316: a beta-D-galactosyl-(1->4)-N-acetyl-beta-D-glucosaminyl derivative + CMP-N-acetyl-beta-neuraminate = an N-acetyl-alpha-neuraminyl-(2->3)-beta-D-galactosyl-(1->4)-N-acetyl-beta-D-glucosaminyl derivative + CMP + H(+)
